A mathematical model


Rules and equations
- d(V)/dt = -(naiont + kiont + caiont)
- d(H)/dt = aH * (1 - H) - bH * H
- d(m)/dt = am * (1 - m) - bm * m
- d(J)/dt = aj * (1 - J) - bj * J
- d(d)/dt = (dss - d) / taud
- d(f)/dt = (fss - f) / tauf
- d(xr)/dt = (xrss - xr) / tauxr
- d(xs1)/dt = (xss - xs1) / tauxs
- d(xs2)/dt = (xss - xs2) / tauxs / 4
- d(b)/dt = (bss - b) / taub
- d(g)/dt = (gss - g) / taug
- d(Rel)/dt = (-(Rel_ss + Rel)) / tau_Rel
- d(Na_i)/dt = (-naiont) * AF / vmyo
- d(K_i)/dt = (-kiont) * AF / vmyo
- d(Over)/dt = 0
- d(Ca_T)/dt = (-caiont) * AF / (vmyo * 2) + (ileak - iup) * vnsr / vmyo + Rel * vjsr / vmyo
- d(Ca_NSR)/dt = iup - itr * vjsr / vnsr - ileak
- d(Ca_JSR_T)/dt = itr - Rel
- FonRT = F / Temp / R
- vcell = 1000 * pi * ra * ra * l
- ageo = 2 * pi * ra * ra + 2 * pi * ra * l
- Acap = ageo * 2
- vmyo = vcell * 0.68
- vmito = vcell * 0.24
- vsr = vcell * 0.06
- vnsr = vcell * 0.0552
- vjsr = vcell * 0.0048
- vss = vcell * 0.02
- AF = Acap / F
- past = floor(time_Environment / stim_period) * stim_period
- i_Stim = {stim_amplitude if time_Environment - past >= stim_offset and time_Environment - past <= stim_offset + stim_duration; otherwise 0}
- ENa = ln(Na_o / Na_i) / FonRT
- ina = GNa * m * m * m * H * J * (V - ENa)
- a = 1 - 1 / (1 + exp((-(V + 40)) / 0.024))
- aH = a * 0.135 * exp((80 + V) / (-6.8))
- bH = (1 - a) / (0.13 * (1 + exp((V + 10.66) / (-11.1)))) + a * (3.56 * exp(0.079 * V) + 3.1 * 100000 * exp(0.35 * V))
- aj = a * ((-127140) * exp(0.2444 * V) - 3.474e-05 * exp((-0.04391) * V)) * 1 * (V + 37.78) / (1 + exp(0.311 * (V + 79.23)))
- bj = (1 - a) * 0.3 * exp((-2.535e-07) * V) / (1 + exp((-0.1) * (V + 32))) + a * 0.1212 * exp((-0.01052) * V) / (1 + exp((-0.1378) * (V + 40.14)))
- am = 0.32 * 1 * (V + 47.13) / (1 - exp((-0.1) * (V + 47.13)))
- bm = 0.08 * exp((-V) / 11)
- dss0 = 1 / (1 + exp((-(V + 10)) / 6.24))
- taud = dss0 * 1 * (1 - exp((-(V + 10)) / 6.24)) / (0.035 * (V + 10))
- dss1 = 1 / (1 + exp((-(V + 60)) / 0.024))
- dss = dss0 * dss1
- fss = 1 / (1 + exp((V + 32) / 8)) + 0.6 / (1 + exp((50 - V) / 20))
- tauf = 1 / (0.0197 * exp(-(0.0337 * (V + 10))^2) + 0.02)
- bmyo = cmdnbar + trpnbar - Ca_T + kmtrpn + kmcmdn
- cmyo = kmcmdn * kmtrpn - Ca_T * (kmtrpn + kmcmdn) + trpnbar * kmcmdn + cmdnbar * kmtrpn
- dmyo = (-kmtrpn) * kmcmdn * Ca_T
- Ca_i = 2 * sqrt(bmyo * bmyo - 3 * cmyo) / 3 * cos(arccos((9 * bmyo * cmyo - 2 * bmyo * bmyo * bmyo - 27 * dmyo) / (2 * (bmyo * bmyo - 3 * cmyo)^1.5)) / 3) - bmyo / 3
- ibarca = pca * 4 * V * F * FonRT * (gacai * Ca_i * exp(2 * V * FonRT) - gacao * Ca_o) / (exp(2 * V * FonRT) - 1)
- ibarna = pna * V * F * FonRT * (ganai * Na_i * exp(V * FonRT) - ganao * Na_o) / (exp(V * FonRT) - 1)
- ibark = pk * V * F * FonRT * (gaki * K_i * exp(V * FonRT) - gako * K_o) / (exp(V * FonRT) - 1)
- fca = 1 / (1 + Ca_i / kmca)
- ilca = d * f * fca * ibarca
- ilcana = d * f * fca * ibarna
- ilcak = d * f * fca * ibark
- GK1_ = GK1max * sqrt(K_o / 5.4)
- EK = ln(K_o / K_i) / FonRT
- EKs = ln((K_o + prnak * Na_o) / (K_i + prnak * Na_i)) / FonRT
- ak1 = 1.02 / (1 + exp(0.2385 * (V - EK - 59.215)))
- bk1 = (0.49124 * exp(0.08032 * (V - EK + 5.476)) + 1 * exp(0.06175 * (V - EK - 594.31))) / (1 + exp((-0.5143) * (V - EK + 4.753)))
- gK1 = GK1_ * ak1 / (ak1 + bk1)
- IK1 = gK1 * (V - EK)
- r = 1 / (1 + exp((V + 9) / 22.4))
- ikr = gkrmax * sqrt(K_o / 5.4) * xr * r * (V - EK)
- xrss = 1 / (1 + exp((-(V + 10.085)) / 4.25))
- tauxr = 1 / (0.00138 * (V + 14.2) / (1 - exp((-0.123) * (V + 14.2))) + 0.00061 * (V + 38.9) / (exp(0.145 * (V + 38.9)) - 1))
- gks = GKsmax * (1 + 0.6 / (1 + (3.8e-05 / Ca_i)^1.4))
- xss = 1 / (1 + exp((-(V - 1.5)) / 16.7))
- tauxs = 1 / (7.19e-05 * (V + 30) / (1 - exp((-0.148) * (V + 30))) + 0.000131 * (V + 30) / (exp(0.0687 * (V + 30)) - 1))
- iks = gks * xs1 * xs2 * (V - EKs)
- sigma = (exp(Na_o / 67.3) - 1) / 7
- fnak = 1 / (1 + 0.1245 * exp((-0.1) * V * FonRT) + 0.0365 * sigma * exp((-V) * FonRT))
- inak = ibarnak * fnak / (1 + (kmnai / Na_i)^2) / (1 + kmko / K_o)
- inaca = c1 * exp((gammas - 1) * V * FonRT) * (exp(V * FonRT) * Na_i^3 * Ca_o - Na_o^3 * Ca_i) / (1 + c2 * exp((gammas - 1) * V * FonRT) * (exp(V * FonRT) * Na_i^3 * Ca_o + Na_o^3 * Ca_i))
- ikp = GKpmax * (V - EK) / (1 + exp((7.488 - V) / 5.98))
- ipca = ibarpca * Ca_i / (kmpca + Ca_i)
- icab = gcab * (V - ln(Ca_o / Ca_i) / (2 * FonRT))
- inab = GNab * (V - ENa)
- icat = gcat * b * b * g * (V - ECa)
- bss = 1 / (1 + exp((-(V + 14)) / 10.8))
- taub = 3.7 + 6.1 / (1 + exp((V + 25) / 4.5))
- gss = 1 / (1 + exp((V + 60) / 5.6))
- aa = 1 - 1 / (1 + exp((-V) / 0.0024))
- taug = aa * 1 * ((-0.875) * V + 12) + 12 * (1 - aa)
- ECa = ln(Ca_o / Ca_i) / 2 / FonRT
- alpha_Rel = tau * kappa
- bbb = csqnbar + kmcsqn - Ca_JSR_T
- c = Ca_JSR_T * kmcsqn
- Ca_JSR_free = (-bbb) / 2 + sqrt(bbb^2 + 4 * c) / 2
- Rel_ss = ilca * alpha_Rel / (1 + (K_Relss / Ca_JSR_free)^qn)
- tau_Rel = tau / (1 + 0.0123 / Ca_JSR_free)
- iup = iupbar * Ca_i / (Ca_i + kmup)
- ileak = iupbar * Ca_NSR / nsrbar
- itr = (Ca_NSR - Ca_JSR_free) / tautr
- caiont = ilca + icab + ipca - 2 * inaca + icat
- naiont = ina + inab + 3 * inaca + ilcana + 3 * inak
- kiont = ikr + iks + IK1 + ikp + ilcak - 2 * inak + i_Stim

Parameters
time_Environment (time) ms; F = 96485 C per mole; R = 8314 mJ per mole K; Temp = 310 kelvin; K_o = 4.5 mM; Na_o = 140 mM; Ca_o = 1.8 mM; V = -89.4356 mV; l = 0.01 cm; ra = 0.0011 cm; stim_offset = 0 ms; stim_period = 400 ms
stim_duration = 3 ms; stim_amplitude = -15 uA per uF; H = 0.994401; m = 0.00073478; J = 0.996101; GNa = 16 mS per uF; d = 3.25148e-27; f = 0.997405; gacai = 1; gacao = 0.341; kmca = 0.0006 mM; pca = 0.00054 L per F ms
pna = 6.75e-07 L per F ms; ganai = 0.75; ganao = 0.75; pk = 1.93e-07 L per F ms; gaki = 0.75; gako = 0.75; GK1max = 0.75 mS per uF; gkrmax = 0.02614 mS per uF; xr = 0.000162195; GKsmax = 0.433 mS per uF; xs1 = 0.0285147; xs2 = 0.0764114
kmnai = 10 mM; kmko = 1.5 mM; ibarnak = 2.25 uA per uF; c1 = 0.00025 uA per uF; c2 = 0.0001; gammas = 0.15; GKpmax = 0.00552 mS per uF; ibarpca = 1.15 uA per uF; kmpca = 0.0005 mM; gcab = 0.003016 mS per uF; GNab = 0.004 mS per uF; b = 0.000927462
g = 0.952834; gcat = 0.05 mS per uF; prnak = 0.01833; Rel = 1.06874e-23 mM per ms; K_Relss = 1 mM; tau = 4.75 ms; kappa = 0.125 mM per mV ms; qn = 9; kmcsqn = 0.8 mM; csqnbar = 10 mM; kmup = 0.00092 mM; iupbar = 0.00875 mM per ms
nsrbar = 15 mM; tautr = 120 ms; Na_i = 16.6127 mM; K_i = 139.731 mM; Ca_T = 0.025706 mM; Ca_JSR_T = 7.87372 mM; Ca_NSR = 2.71518 mM; Over = 1e-12; cmdnbar = 0.05 mM; trpnbar = 0.07 mM; kmcmdn = 0.00238 mM; kmtrpn = 0.0005 mM

This is Livshitz2007_CardiacMyocytes (BioModels MODEL0406270966).

Publication: PMID 17277017

This a model from the article:
Regulation of Ca2+ and electrical alternans in cardiac myocytes: role of CAMKII and repolarizing currents.
Livshitz LM, Rudy Y. Am J Physiol Heart Circ Physiol. 2007 Jun;292(6):H2854-66. 17277017 ,
Abstract:
Alternans of cardiac repolarization is associated with arrhythmias and sudden death. At the cellular level, alternans involves beat-to-beat oscillation of the action potential (AP) and possibly Ca(2+) transient (CaT). Because of experimental difficulty in independently controlling the Ca(2+) and electrical subsystems, mathematical modeling provides additional insights into mechanisms and causality. Pacing protocols were conducted in a canine ventricular myocyte model with the following results: 1) CaT alternans results from refractoriness of the sarcoplasmic reticulum Ca(2+) release system; alternation of the L-type calcium current has a negligible effect; 2) CaT-AP coupling during late AP occurs through the sodium-calcium exchanger and underlies AP duration (APD) alternans; 3) increased Ca(2+)/calmodulin-dependent protein kinase II (CaMKII) activity extends the range of CaT and APD alternans to slower frequencies and increases alternans magnitude; its decrease suppresses CaT and APD alternans, exerting an antiarrhythmic effect; and 4) increase of the rapid delayed rectifier current (I(Kr)) also suppresses APD alternans but without suppressing CaT alternans. Thus CaMKII inhibition eliminates APD alternans by eliminating its cause (CaT alternans) while I(Kr) enhancement does so by weakening CaT-APD coupling. The simulations identify combined CaMKII inhibition and I(Kr) enhancement as a possible antiarrhythmic intervention.
This model was taken from the CellML repository and automatically converted to SBML.
The original model was: Livshitz LM, Rudy Y. (2007) - version01
The original CellML model was created by:
Noble, Penny,
The University of Oxford